Pathway figure: Critical events implicated in NET formation and its role in various pathophysiological conditions
Paper: Exploring Neutrophil Extracellular Traps in Cardiovascular Pathologies: The Impact of Lipid Profiles, PAD4, and Radiation. Siarhei A. Dabravolski, et al. Biocell. 2025;49(6). PMC12333638, F1
Possible Homo sapiens genes, matched automatically to the figure's text: ABCA1, MPO, TLR9, TLR6, TLR2, TLR4, NOD1, CIT

Caption: Critical events implicated in NET formation and its role in various pathophysiological conditions. Atherosclerosis risk factors can trigger NETosis within blood vessels (listed in the yellow circle). NADPH oxidase produces ROS, such as superoxide anion (O2−) and hydrogen peroxide (H2O2), which subsequently affect PAD4. PAD4 catalyses the deimination of arginine residues in histones, producing citrulline. The citrullination of histones leads to chromatin decondensation, a crucial step in NET formation. Additionally, MPO promotes NE release from the azurophilic granules in a ROS-dependent manner. NE is further involved in histone degradation, thus contributing to chromatin decondensation and NET formation. Simultaneously, NE mediates the proteolytic activation of the pyroptosis-associated protein gasdermin D, which, together with caspase-11, also mediates NETosis. TLRs are important activators of NET, acting through various signalling pathways (such as ERK and p38) (missing steps are depicted with dotted arrows), promoting NET formation. High levels of LDL and oxLDL, associated with HFD and hypercholesterolaemia, have been shown to promote NETosis, whereas HDL suppresses it. Moreover, hypercholesterolaemia has been shown to suppress DNase activity, thereby impairing NET clearance. NOD1 represents another NET-promoting mechanism activated by HFD. MiR-146a promotes NET formation by targeting SOD2, thereby enhancing ROS production. Finally, NET participates in the development of other diseases. Positive regulation is depicted with green arrows, while negative regulation is indicated with red blunt lines. Abbreviations: Nicotinamide adenine dinucleotide phosphate (NADPH); reactive oxygen species (ROS); peptidyl arginine deiminase 4 (PAD4); myeloperoxidase (MPO); neutrophil elastase (NE); toll-like receptors (TLRs); extracellular signal-regulated kinases (ERK); oxidised low-density lipoprotein (oxLDL); high-fat diet (HFD); high-density lipoproteins (HDL); superoxide dismutase (SOD); nucleotide-binding oligomerisation domain 1 (NOD1)
